Left side:
- a globoside GalGb4Cer (d18:1(4E)) [β-D-Galp-(1→3)-β-D-GalpNAc-(1→3)-α-D-Galp-(1→4)-β-D-Galp-(1→4)-β-D-Glcp-(1↔1')-Cer]: CHEBI:62571; formula C51H89N2O28R, charge 0; SMILES [1*]C(=O)N[C@@H](CO[C@@H]1O[C@H](CO)[C@@H](O[C@@H]2O[C@H](CO)[C@H](O[C@H]3O[C@H](CO)[C@H](O)[C@H](O[C@@H]4O[C@H](CO)[C@H](O)[C@H](O[C@@H]5O[C@H](CO)[C@H](O)[C@H](O)[C@H]5O)[C@H]4NC(C)=O)[C@H]3O)[C@H](O)[C@H]2O)[C@H](O)[C@H]1O)[C@H](O)/C=C/CCCCCCCCCCCCC
- GDP-beta-L-fucose [GDP-β-L-fucose(2−)]: CHEBI:57273; formula C16H23N5O15P2, charge -2; SMILES C[C@@H]1O[C@H](OP(=O)([O-])OP(=O)([O-])OC[C@H]2O[C@@H](n3cnc4c(=O)[nH]c(N)nc43)[C@H](O)[C@@H]2O)[C@@H](O)[C@H](O)[C@@H]1O
Right side:
- a globoside Globo-H (d18:1(4E)) [α-L-Fuc-(1→2)-β-D-Gal-(1→3)-β-D-GalNAc-(1→3)-α-D-Gal-(1→4)-β-D-Gal-(1→4)-β-D-Glc-(1→1')-Cer]: CHEBI:62649; formula C57H99N2O32R, charge 0; SMILES *C(=O)N[C@@H](CO[C@@H]1O[C@H](CO)[C@@H](O[C@@H]2O[C@H](CO)[C@H](O[C@H]3O[C@H](CO)[C@H](O)[C@H](O[C@@H]4O[C@H](CO)[C@H](O)[C@H](O[C@@H]5O[C@H](CO)[C@H](O)[C@H](O)[C@H]5O[C@@H]5O[C@@H](C)[C@@H](O)[C@@H](O)[C@@H]5O)[C@H]4NC(C)=O)[C@H]3O)[C@H](O)[C@H]2O)[C@H](O)[C@H]1O)[C@H](O)/C=C/CCCCCCCCCCCCC
- GDP [GDP(3−)]: CHEBI:58189; formula C10H12N5O11P2, charge -3; SMILES Nc1nc2c(ncn2[C@@H]2O[C@H](COP(=O)([O-])OP(=O)([O-])[O-])[C@@H](O)[C@H]2O)c(=O)[nH]1
- H(+) [hydron]: CHEBI:15378; formula H, charge 1; SMILES [H+]
Reaction SMILES (left to right): [1*]C(=O)N[C@@H](CO[C@@H]1O[C@H](CO)[C@@H](O[C@@H]2O[C@H](CO)[C@H](O[C@H]3O[C@H](CO)[C@H](O)[C@H](O[C@@H]4O[C@H](CO)[C@H](O)[C@H](O[C@@H]5O[C@H](CO)[C@H](O)[C@H](O)[C@H]5O)[C@H]4NC(C)=O)[C@H]3O)[C@H](O)[C@H]2O)[C@H](O)[C@H]1O)[C@H](O)/C=C/CCCCCCCCCCCCC.C[C@@H]1O[C@H](OP(=O)([O-])OP(=O)([O-])OC[C@H]2O[C@@H](N3/C=N\C4=C3N=C(N)NC4=O)[C@H](O)[C@@H]2O)[C@@H](O)[C@H](O)[C@@H]1O>>*C(=O)N[C@@H](CO[C@@H]1O[C@H](CO)[C@@H](O[C@@H]2O[C@H](CO)[C@H](O[C@H]3O[C@H](CO)[C@H](O)[C@H](O[C@@H]4O[C@H](CO)[C@H](O)[C@H](O[C@@H]5O[C@H](CO)[C@H](O)[C@H](O)[C@H]5O[C@@H]5O[C@@H](C)[C@@H](O)[C@@H](O)[C@@H]5O)[C@H]4NC(C)=O)[C@H]3O)[C@H](O)[C@H]2O)[C@H](O)[C@H]1O)[C@H](O)/C=C/CCCCCCCCCCCCC.NC1=NC2=C(N=CN2[C@@H]2O[C@H](COP(=O)([O-])OP(=O)([O-])[O-])[C@@H](O)[C@H]2O)C(=O)N1.[H+]
Status: approved, chemically balanced.

Enzymes curated in Swiss-Prot (10 proteins, 10 organisms):
- Rattus norvegicus (Rat): Fut2, Galactoside alpha-(1,2)-fucosyltransferase 2 (Q10984; physiological direction left-to-right; experimental; PMID:11341836)
- Bos taurus (Bovine): FUT2, Galactoside alpha-(1,2)-fucosyltransferase 2 (Q28113; physiological direction left-to-right; by similarity)
- Gorilla gorilla gorilla (Western lowland gorilla): FUT2, Galactoside alpha-(1,2)-fucosyltransferase 2 (O77486; physiological direction left-to-right; by similarity)
- Homo sapiens (Human): FUT2, Galactoside alpha-(1,2)-fucosyltransferase 2 (Q10981; physiological direction left-to-right; by similarity)
- Hylobates lar (Lar gibbon) (White-handed gibbon): FUT2, Galactoside alpha-(1,2)-fucosyltransferase 2 (Q9TTC7; physiological direction left-to-right; by similarity)
- Mus musculus (Mouse): Fut2, Galactoside alpha-(1,2)-fucosyltransferase 2 (Q9JL27; physiological direction left-to-right; by similarity)
- Oryctolagus cuniculus (Rabbit): FUT2, Galactoside alpha-(1,2)-fucosyltransferase 2 (Q10983; physiological direction left-to-right; by similarity)
- Pan troglodytes (Chimpanzee): FUT2, Galactoside alpha-(1,2)-fucosyltransferase 2 (O77485; physiological direction left-to-right; by similarity)
- Pongo pygmaeus (Bornean orangutan): FUT2, Galactoside alpha-(1,2)-fucosyltransferase 2 (O77487; physiological direction left-to-right; by similarity)
- Sus scrofa (Pig): FUT2, Galactoside alpha-(1,2)-fucosyltransferase 2 (Q10982; physiological direction left-to-right; by similarity)

Literature: PMID:11341836

These participants make up RHEA:42044: a globoside GalGb4Cer (d18:1(4E)) + GDP-beta-L-fucose = a globoside Globo-H (d18:1(4E)) + GDP + H(+)
